O-antigen building blocks biosynthesis (E. coli)

Organism: Escherichia coli K-12 MG1655
Source: EcoCyc 27.1

Identifier: OANTIGEN-PWY
Pathway class: Metabolic Clusters; Sugar Nucleotides Biosynthesis
Sub-pathways: dTDP-β-L-rhamnose biosynthesis; UDP-N-acetyl-D-glucosamine biosynthesis I

Summary:
Lipopolysaccharide (LPS), a major outer membrane component, is composed of three domains: Lipid A; the core, which is an oligosaccharide consisting of an inner and outer region; and a distal repeating unit known as O-antigen. 

E. coli K-12 is capable of producing an O-antigen when all the rfb genes are intact. The O-antigen is part of the lipopolysaccharide and is attached to the lipid A-core component, which is separately synthesized. The O-antigen is a repeat unit composed of four sugars: glucose, N-acetylglucosamine, galactose and rhamnose. 

This superpathway depicts the synthesis of three of these sugars. UDP-galactose is transformed from its pyranose form to its furanose form. dTTP glucose-1-phosphate is derivatized to dTDP-rhamnose. Fructose-6-phosphate gains an amino group, incorporates an acetate moiety and then acquires a nucleoside diphosphate resulting in UDP-N-acetyl-D-glucosamine.

During formation of the repeat unit, the nucleoside diphosphates are removed. The repeat unit is polymerized and attached to the outer core. Formation and polymerization of the O-antigen repeat unit is not shown here as it is a complex macromolecular transformation which presently lies outside the scope of EcoCyc. [PMID 7517391, 7512872]

Reactions in order:
[UDP-N-acetyl-D-glucosamine biosynthesis I]
1. α-D-glucose 6-phosphate <=> β-D-fructofuranose 6-phosphate (EC 5.3.1.9; PGLUCISOM-RXN)
   enzyme: glucose-6-phosphate isomerase, encoded by pgi (b4025); inhibited by D-gluconate 6-phosphate, phosphoenolpyruvate (competitive); Km β-D-fructofuranose 6-phosphate 200 µM, β-D-fructofuranose 6-phosphate 78 µM, α-D-glucose 6-phosphate 1018 µM; evidence: experimental, PMID 5328748, 1097391, 368027, 17239859, 17307338, 7004378. Note: The equilibrium constant for the reaction is 0.30 [PMID 17239859].  The data from [PMID 7004378] are for E. coli K 10.  Early work suggested that low cellular pH inhibits the phosphoglucose isomerase reaction [PMID 14249126].
   enzyme: glucose-6-phosphate isomerase, encoded by kduI (b2843); evidence: experimental, PMID 32179131. Note: The equilibrium constant ([F6P]eq/[G6P]eq) is 0.32 [PMID 32179131].
2. β-D-fructofuranose 6-phosphate + L-glutamine <=> D-glucosamine-6-phosphate + L-glutamate (EC 2.6.1.16; L-GLN-FRUCT-6-P-AMINOTRANS-RXN)
   enzyme: L-glutamine—D-fructose-6-phosphate aminotransferase, encoded by glmS (b3729); inhibited by 6-diazo-5-oxonorleucine (competitive), L-glutamate-5-semialdehyde (competitive), glutarate semialdehyde (irreversible), N-3-fumaroyl-(S)-2,3-diaminopropanoate (competitive), N3-(4-methoxyfumaroyl)-L-2,3-diaminopropanoate (competitive), diethylpyrocarbonate, pyridoxal 5'-phosphate (competitive), L-glutamate (competitive), 2-deoxy-2-amino glucitol-6-phosphate (competitive), iodoacetamide (irreversible), N-iodoacetylglucosamine 6-phosphate (irreversible), pyridoxal 5'-phosphate; Km L-glutamine 170 µM, L-glutamine 200 µM, L-glutamine 400 µM, β-D-fructofuranose 6-phosphate 360 µM, L-glutamine 270 µM; kcat L-glutamine 17.2 /s, L-glutamate 9.81 /s, L-glutamine 0.97 /s, L-glutamine 17.17 /s; evidence: experimental, PMID 3884731, 3297136, 3134953, 5541523, 1915361, 1731613, 7547881, 9151973, 10617596, 17559838, 8621700. Note: The enzyme was first purified from E. coli B [PMID 13827775].
3. D-glucosamine-6-phosphate <=> D-glucosamine 1-phosphate (EC 5.4.2.10; 5.4.2.10-RXN)
   enzyme: phosphoglucosamine mutase, encoded by glmM (b3176); cofactors: glucosamine 1,6-diphosphate; Km α-D-glucopyranose 1-phosphate 650 µM, D-glucosamine-6-phosphate 50 µM, D-glucosamine 1-phosphate 80 µM; kcat α-D-glucopyranose 1-phosphate 0.0055 /s, D-glucosamine-6-phosphate 7.9 /s; evidence: experimental, PMID 10671448, 8550580, 10231382. Note: When assayed under conditions that did not involve coupled enzymes that utilized the products of the reaction, no formation of GlcN-1-P from GlcN-6-P could be detected, and only 10% of GlcN-1-P was converted to GlcN-6-P [PMID 10231382].  Formation of glucose-6-phosphate from glucose-1-phosphate in the presence of glucose-1,6-diphosphate occurs at a rate 1400-fold lower than the rate when utilizing the glucosamine substrates [PMID 10231382].
4. D-glucosamine 1-phosphate + acetyl-CoA => H+ + N-acetyl-α-D-glucosamine 1-phosphate + coenzyme A (EC 2.3.1.157; 2.3.1.157-RXN)
   enzyme: glucosamine-1-phosphate acetyltransferase, encoded by glmU (b3730); cofactors: Mg2+; inhibited by iodoacetamide, p-hydroxymercuribenzoate, 2-nitro-5-thiocyanobenzoate, 5,5'-dithio-bis-2-nitrobenzoate, UDP-N-acetyl-α-D-muramate, N-acetylmuramic acid 1-phosphate, N-acetyl-α-D-glucosamine 1-phosphate (competitive), N-ethylmaleimide, N-acetylmuramate; Km D-glucosamine 1-phosphate 150 µM, acetyl-CoA 600 µM; evidence: experimental, PMID 8083170, 8555230, 9733680, 10428949, 11084021. Note: There is conflicting evidence regarding inhibitors of the enzyme. [PMID 8083170] reported that UDP-N-acetylmuramate is the best inhibitor tested, leading to 89% inhibition at 0.1 mM, whereas [PMID 8555230] found no inhibition by either 0.1 mM UDP-N-acetylmuramate or 10 mM N-acetylmuramate.   The product of the reaction, GlcNAc-1-P, shows 50% inhibition at 0.1 mM [PMID 8083170].  The Km for the alternative substrates galactosamine-1-phosphate is 15 mM and for propionyl-CoA 840 µM [PMID 8555230].
5. H+ + N-acetyl-α-D-glucosamine 1-phosphate + UTP => UDP-N-acetyl-α-D-glucosamine + diphosphate (EC 2.7.7.23; NAG1P-URIDYLTRANS-RXN)
   enzyme: N-acetylglucosamine-1-phosphate uridyltransferase, encoded by glmU (b3730); cofactors: Mg2+; Km N-acetyl-α-D-glucosamine 1-phosphate 18 µM, UTP 17 µM; evidence: experimental, PMID 19904366, 8407787, 8083170, 8689233, 8555230, 9733680, 10428949, 11084021. Note: The reaction appears reversible in vitro, with the equilibrium constant estimated to be between 0.15 and 0.3. However, in vivo, the reaction is expected to be unidirectional due to the removal of diphosphate [PMID 8083170].  The substrate specificity of a truncated protein containing only the N-terminal uridyltransferase domain has been determined. Results with the full-length protein are similar [PMID 19804974].
[dTDP-β-L-rhamnose biosynthesis]
6. D-glucopyranose 6-phosphate <=> α-D-glucopyranose 1-phosphate (EC 5.4.2.2; PHOSPHOGLUCMUT-RXN)
   enzyme: phosphoglucomutase, encoded by pgm (b0688); cofactors: Mg2+; activated by L-cysteine, α-glucose 1,6-bisphosphate; inhibited by GTP (noncompetitive), coenzyme A (noncompetitive), dTDP (noncompetitive), α-glucose 1,6-bisphosphate (competitive), Cu+, Fe2+, p-chloromercuribenzoate, Be2+, acetyl-CoA (noncompetitive), α-D-glucopyranose 1-phosphate (competitive), Mn2+, Al3+; Km α-D-glucopyranose 1-phosphate 60 µM; evidence: experimental, PMID 14216423, 4563765. Note: The enzyme is dependent on the presence of α-D-glucose 1,6-bisphosphate for activity [PMID 14216423].
7. H+ + α-D-glucopyranose 1-phosphate + dTTP => dTDP-α-D-glucose + diphosphate (EC 2.7.7.24; DTDPGLUCOSEPP-RXN)
   enzyme: glucose-1-phosphate thymidylyltransferase, encoded by rffH (b3789); evidence: experimental, PMID 7559340
   enzyme: glucose-1-phosphate thymidylyltransferase, encoded by rfbA (b2039); cofactors: Mg2+; inhibited by UDP-α-D-glucose (competitive), dTDP-β-L-rhamnose, dTDP-α-D-glucose, diphosphate; Km diphosphate 154 µM, dTDP-α-D-glucose 95 µM, dTTP 20.5 µM, α-D-glucopyranose 1-phosphate 34 µM; kcat dTDP-α-D-glucose 95 /s, diphosphate 154 /s; evidence: experimental, PMID 11697907
8. dTDP-α-D-glucose => H2O + dTDP-4-dehydro-6-deoxy-α-D-glucopyranose (EC 4.2.1.46; DTDPGLUCDEHYDRAT-RXN)
   enzyme: dTDP-glucose 4,6-dehydratase, encoded by rfbB (b2041); cofactors: NAD+; inhibited by dTDP-6-deoxy-α-D-glucose (competitive), R'C(R)SH, TDP-6-DEOXY-D-GLUCOSE (competitive); Km dTDP-α-D-glucose 71.4 µM; evidence: experimental, PMID 7517390, 4312478, 4869560, 4320607, 4307450. Note: An enzyme from E. coli B with this activity was purified and characterized by [PMID 14284740, 4307450, 4309149, 4315353, 9011374].
   enzyme: dTDP-glucose 4,6-dehydratase, encoded by rffG (b3788); cofactors: NAD+; Km dTDP-α-D-glucose 6 µM; kcat dTDP-α-D-glucose 4.9 /s; evidence: experimental, PMID 11076501, 11380254. Note: An enzyme from E. coli B with this activity was purified and characterized by [PMID 14284740, 4307450, 4309149, 4315353, 9011374].
9. dTDP-4-dehydro-6-deoxy-α-D-glucopyranose => dTDP-4-dehydro-β-L-rhamnose (EC 5.1.3.13; DTDPDEHYDRHAMEPIM-RXN)
   enzyme: dTDP-4-dehydrorhamnose 3,5-epimerase, encoded by rfbC (b2038); evidence: experimental, PMID 10217500
10. H+ + NADPH + dTDP-4-dehydro-β-L-rhamnose => NADP+ + dTDP-β-L-rhamnose (EC 1.1.1.133; DTDPDEHYRHAMREDUCT-RXN)
   enzyme: dTDP-4-dehydrorhamnose reductase, encoded by rfbD (b2040)
11. UDP-α-D-galactose <=> UDP-α-D-galactofuranose (EC 5.4.99.9; GALPMUT-RXN)
   enzyme: UDP-galactopyranose mutase, encoded by glf (b2036); cofactors: FAD; inhibited by UDP-[3-F]galactofuranose (irreversible); Km UDP-α-D-galactofuranose 22 µM; evidence: experimental, PMID 8576037, 11448178, 11573090. Note: The equilibrium constant for the reversible reaction is 0.057 in the forward direction, i.e. the enzyme has a preference for the pyranose product. The catalytic efficiency is increased by reducing the FAD coenzyme.

Genes (13): pgi, kduI, glmS, glmM, glmU, pgm, rffH, rfbA, rfbB, rffG, rfbC, rfbD, glf
